MNXR198770: Butanoyl-CoA:oxygen 2-oxidoreductase

Reaction: butanoyl-CoA (MNXM1104300) + FAD (MNXM1364149) = FADH2 (MNXM1105762) + (2E)-butenoyl-CoA (MNXM1363936) + 2 H(+) (MNXM1)
Mass and charge balanced.
Compounds:
- butanoyl-CoA (MNXM1104300; chebi:57371), C25H38N7O17P3S, charge -4, SMILES CCCC(=O)SCCNC(=O)CCNC(=O)[C@H](O)C(C)(C)COP(=O)([O-])OP(=O)([O-])OC[C@H]1O[C@@H](N2C=NC3=C2N=CN=C3N)[C@H](O)[C@@H]1OP(=O)([O-])[O-]
- FAD (MNXM1364149; chebi:57692), C27H33N9O15P2, charge 0, SMILES CC1=CC2=C(C=C1C)N(C[C@H](O)[C@H](O)[C@H](O)COP(=O)(O)OP(=O)(O)OC[C@H]1O[C@@H](N3C=NC4=C3N=CN=C4N)[C@H](O)[C@@H]1O)C1=NC(=O)NC(=O)C1=N2
- FADH2 (MNXM1105762; chebi:58307), C27H33N9O15P2, charge -2, SMILES CC1=CC2=C(C=C1C)N(C[C@H](O)[C@H](O)[C@H](O)COP(=O)([O-])OP(=O)([O-])OC[C@H]1O[C@@H](N3C=NC4=C3N=CN=C4N)[C@H](O)[C@@H]1O)C1=C(N2)C(=O)NC(=O)N1
- (2E)-butenoyl-CoA (MNXM1363936; chebi:57332), C25H36N7O17P3S, charge -4, SMILES C/C=C/C(=O)SCCNC(=O)CCNC(=O)[C@H](O)C(C)(C)COP(=O)([O-])OP(=O)([O-])OC[C@H]1O[C@@H](N2C=NC3=C2N=CN=C3N)[C@H](O)[C@@H]1OP(=O)([O-])[O-]
- H(+) (MNXM1; mnx:PROTON), H, charge 1, SMILES [H+]
EC numbers: 1.3.3.6 (acyl-CoA oxidase); 1.3.8.1 (short-chain acyl-CoA dehydrogenase); 1.3.8.7 (medium-chain acyl-CoA dehydrogenase); 1.3.99.-; 1.3.99.2 (Transferred entry: 1.3.8.1); 1.3.99.3 (Transferred entry: 1.3.8.7, 1.3.8.8 and 1.3.8.9)

The same reaction in each source database:
- BiGG ACOA40OR (Butanoyl-CoA:oxygen 2-oxidoreductase): Crotonoyl-CoA + Flavin adenine dinucleotide reduced = Flavin adenine dinucleotide oxidized + Butanoyl-CoA
- BiGG ACOAD1f (Acyl-CoA dehydrogenase (butanoyl-CoA)): Crotonoyl-CoA + Flavin adenine dinucleotide reduced = Butanoyl-CoA + Flavin adenine dinucleotide oxidized
- BiGG ACOAD1fm (Acyl-CoA dehydrogenase (butanoyl-CoA), mitochondrial): Flavin adenine dinucleotide reduced + Crotonoyl-CoA = Flavin adenine dinucleotide oxidized + Butanoyl-CoA
- BiGG ACOAD1fr (Acyl-CoA dehydrogenase (butanoyl-CoA)): Butanoyl-CoA + Flavin adenine dinucleotide oxidized = Crotonoyl-CoA + Flavin adenine dinucleotide reduced
- KEGG R01175 (butanoyl-CoA:electron-transfer flavoprotein 2,3-oxidoreductase): Butanoyl-CoA + FAD <=> FADH2 + Crotonoyl-CoA
- Rhea 30731: butanoyl-CoA + FAD + H(+) = (2E)-butenoyl-CoA + FADH2
- ModelSEED rxn00872 (Butanoyl-CoA:oxygen 2-oxidoreductase; R01175; R_Butanoyl_CoA_oxygen_2_oxidoreductase; acyl-CoA dehydrogenase (butanoyl-CoA); butyryl-coa dehydrogenase): FAD + Butyryl-CoA = Crotonyl-CoA + FADH2
- ModelSEED rxn31412 (R_Butanoyl_CoA_oxygen_2_oxidoreductase; Butanoyl-CoA:oxygen 2-oxidoreductase; R_R01175_x; acyl-CoA dehydrogenase (butanoyl-CoA); butyryl-coa dehydrogenase): FAD + Butyryl-CoA = Crotonyl-CoA + FADH2
- VMH ACOAD1f: Flavin adenine dinucleotide oxidized + Butanoyl-CoA => Flavin adenine dinucleotide reduced + crotonoyl-CoA(4-)
- VMH ACOAD1fi: Flavin adenine dinucleotide oxidized + Butanoyl-CoA => Flavin adenine dinucleotide reduced + crotonoyl-CoA(4-)
- VMH ACOAD1fm: Flavin adenine dinucleotide oxidized + Butanoyl-CoA => crotonoyl-CoA(4-) + Flavin adenine dinucleotide reduced
